Organism: Bos taurus
Type: enzyme
General function: Involved in gamma-aminobutyric acid:sodium symporter ac
Specific function: Sodium-dependent GABA and taurine transporter. In presynaptic terminals, regulates GABA signaling termination through GABA uptake. May also be involved in beta-alanine transport (By similarity).

## Associated metabolites
Gamma-Aminobutyric acid

Protein: Sodium- and chloride-dependent GABA transporter 2 (gene SLC6A13, UniProt A5PJX7, BMDBP02180)